# (Gal)4 (GlcNAc)4 (Man)3
KEGG glycan G01646

Properties
* Mass: 1965.8
* Composition: (Gal)4 (GlcNAc)4 (Man)3

Classification
* Glycan epitopes [br08111.html]
